Phenethyl Isothiocyanate Suppresses the Proinflammatory Cytokines in Human Glioblastoma Cells through the PI3K/Akt/NFKB Signaling Pathway In Vitro
Phenethyl Isothiocyanate Suppresses the Proinflammatory Cytokines in Human Glioblastoma Cells through the PI3K/Akt/NF-κB Signaling Pathway In Vitro. Sheng-Yao Hsu, et al. Oxid Med Cell Longev. 2022;2022:2108289. PMC8975692, F7

The possible signaling pathways involved in suppressing proinflammatory cytokines in human glioblastoma cells by PEITC.
